IPI3 (SGD:S000005126)
GO-CAM causal activity model. Organism: Saccharomyces cerevisiae S288C.

Annotated activities:
- IPI3 has chromatin binding [direct assay: PMID 22421151]
- IPI3 acts in rRNA processing [mutant phenotype: PMID 14759368]
- IPI3 acts in ribosomal large subunit assembly [mutant phenotype: PMID 15528184]
- IPI3 acts in pre-replicative complex assembly involved in nuclear cell cycle DNA replication [mutant phenotype: PMID 22421151]
- IPI3 acts in regulation of DNA-templated DNA replication initiation [mutant phenotype: PMID 22421151]
Other statements:
- IPI3 (located in nucleoplasm) [direct assay: PMID 15528184]
- IPI3 (located in nucleus) [high throughput direct assay: PMID 14690591]
- IPI3 (part of nuclear pre-replicative complex) [direct assay: PMID 22421151]
- IPI3 (part of rixosome complex) [direct assay: PMID 14759368]